# L-Carnitine Drug Metabolism Pathway (SMP0145328, PW146996)

Organism: Homo sapiens
Category: Metabolic

## Compounds and other labels in the diagram
L-Carnitine